A drug

Properties:
  Formula: C13H20N2O. HCl
  Exact mass: 256.1342
  Mol weight: 256.77

Efficacy:
  Anesthetic (local)

Targets:
  SCN1A
  SCN2A
  SCN3A
  SCN4A
  SCN5A
  SCN8A
  SCN9A
  SCN10A
  SCN11A

Pathways of the targets:
  Dopaminergic synapse (hsa04728)

Interactions:
  DDI search

Class:
  Cardiovascular agent
  DG01575  Calcium channel blocker
  DG01573  Calcium channel T type blocker
  Neuropsychiatric agent
  DG02030  Anesthetics
  DG01675  Local anesthetic
  DG01673  Amide type local anesthetic

The drug described above: Prilocaine hydrochloride (USP)
KEGG drug D01243
Also called: Propitocaine hydrochloride (JAN); Citanest (TN)

Classification:
  Anatomical Therapeutic Chemical (ATC) classification > N NERVOUS SYSTEM > N01 ANESTHETICS > N01B ANESTHETICS, LOCAL > N01BB Amides > N01BB04 Prilocaine
  USP drug classification > Dental and Oral Agents > Prilocaine
  Drug groups > Cardiovascular agent > DG01575  Calcium channel blocker > DG01573  Calcium channel T type blocker > DG00803  Prilocaine
  Drug groups > Neuropsychiatric agent > DG02030  Anesthetics > DG01675  Local anesthetic > DG01673  Amide type local anesthetic > DG00803  Prilocaine
  Target-based classification of drugs > Ion channels > Voltage-gated ion channels > Sodium channels > SCN1A
  Target-based classification of drugs > Ion channels > Voltage-gated ion channels > Sodium channels > SCN2A
  Target-based classification of drugs > Ion channels > Voltage-gated ion channels > Sodium channels > SCN3A
  Target-based classification of drugs > Ion channels > Voltage-gated ion channels > Sodium channels > SCN4A
  Target-based classification of drugs > Ion channels > Voltage-gated ion channels > Sodium channels > SCN5A
  Target-based classification of drugs > Ion channels > Voltage-gated ion channels > Sodium channels > SCN8A
  Target-based classification of drugs > Ion channels > Voltage-gated ion channels > Sodium channels > SCN9A
  Target-based classification of drugs > Ion channels > Voltage-gated ion channels > Sodium channels > SCN10A
  Target-based classification of drugs > Ion channels > Voltage-gated ion channels > Sodium channels > SCN11A

Comment:
  ATC code: N01BB04
  Chemical structure group: DG00803
  Product (DG00803): D01243<US>
  Product (mixture): D04817<JP> D04818<US>

Cross-references:
  CAS: 1786-81-8
  PubChem: 7848306
  LigandBox: D01243
  NIKKAJI: J352.898G
